MRPL58 (immature colon carcinoma transcript 1)
Signalling relations curated in SPIKE. Organism: Homo sapiens.

- Interacts with: MCC (Y2H) [PMID 17145710]; VHL (Y2H) [PMID 17145710]